MNXR204148: reaction in the MetaNetX namespace

Reaction: ADP-beta-D-ribose + H2O = alpha-D-Ribose 5-phosphate + 4 H(+) + AMP
Mass and charge balanced.
Compounds:
- ADP-beta-D-ribose (MNXM1104545; chebi:191409), C15H23N5O14P2, charge 0, SMILES NC1=C2N=CN([C@@H]3O[C@H](COP(=O)(O)OP(=O)(O)OC[C@H]4O[C@@H](O)[C@H](O)[C@@H]4O)[C@@H](O)[C@H]3O)C2=NC=N1
- H2O (WATER; mnx:WATER), H2O, charge 0, SMILES [H]O[H]
- alpha-D-Ribose 5-phosphate (MNXM1560737; vmhM:r5p), C5H9O8P, charge -2, SMILES O=P([O-])([O-])OC[C@@H]1O[C@@H](O)[C@@H](O)[C@H]1O
- H(+) (MNXM1; mnx:PROTON), H, charge 1, SMILES [H+]
- AMP (MNXM728294; chebi:456215), C10H12N5O7P, charge -2, SMILES NC1=NC=NC2=C1N=CN2[C@@H]1O[C@H](COP(=O)([O-])[O-])[C@@H](O)[C@H]1O

The same reaction in each source database:
- VMH ADPRDP: Water + ADPribose => 2 h + AMP + alpha-D-Ribose 5-phosphate
- VMH ADPRDPm: Water + ADPribose => 2 h + AMP + alpha-D-Ribose 5-phosphate
